FXN (Homo sapiens): relations recorded in HumanCyc
Pathway Commons derived these pairs by rule from the database's reactions. Any PMIDs belong to those reactions, and may not test the pair.

FXN catalyses a step that follows the step catalysed by HMOX1 [PMID 10467099, 15641778]; HMOX2 [PMID 15641778].
FXN controls consumption of iron(2+) [PMID 15641778].
FXN controls production of iron(3+) [PMID 15641778].